MNXR160838: Phospholipase A2 (20:5(5Z,8Z,11Z,14Z,17Z)/20:4(5Z,8Z,11Z,14Z)) (PA)

Reaction: 1-(5Z,8Z,11Z,14Z,17Z)-Eicosapentaenoyl-sn-glycerol-3-phosphate + (5Z,8Z,11Z,14Z)-eicosatetraenoate = 1-5,8,11,14,17-eicosapentaenoyl-2-5,8,11,14-eicosatetraenoyl-sn-glycerol-3-phosphate + H2O
Not balanced or not checked.

The same reaction in each source database:
- BiGG PLA2PA_EPA_ARA_c (Phospholipase A2 (20:5(5Z,8Z,11Z,14Z,17Z)/20:4(5Z,8Z,11Z,14Z)) (PA)): H+ + Arachidonic acid + 1-(5Z,8Z,11Z,14Z,17Z)-Eicosapentaenoyl-sn-glycerol-3-phosphate = H2O H2O + 1-5,8,11,14,17-eicosapentaenoyl-2-5,8,11,14-eicosatetraenoyl-sn-glycerol-3-phosphate
